Triiodothyronine
Xenopus tropicalis, Comparative Toxicogenomics Database, MeSH D014284

Triiodothyronine results in increased expression of mRNA:
- THRA, THRB (PMID 23112079)
